Transport systems of one family in the Transporter Classification Database (β-Barrel Porins).

Putative porin, YfaZ of 187 aas (OF07437)
  Example: YfaZ of E. coli [Proteobacteria]
  Substrates: molecule
  Protein: Q8XE01 - Uncharacterized protein - Escherichia coli O157:H7 - 1 TMS

Putative porin of 179 aas
  Example: Putative porin of Shewanella woodyi [Proteobacteria]
  Substrates: molecule
  Protein: B1KQV8 - YfaZ family protein - Shewanella woodyi (strain ATCC 51908 / MS32)

Putative outer membrane porin of 195 aas
  Example: Putative porin of Suflurvicurvum kyjiense [Proteobacteria]
  Substrates: molecule
  Protein: E4U3A5 - Uncharacterized protein - Sulfuricurvum kujiense (strain ATCC BAA-921 / DSM 16994 / JCM 11577 / YK-1) - 1 TMS

YfaZ family protein of 192 aas
  Example: Putative porin of Thioalkalimicrobium cyclicum [Proteobacteria]
  Substrates: molecule
  Protein: F6D908 - YfaZ family protein - Thioalkalimicrobium cyclicum (strain DSM 14477 / JCM 11371 / ALM1) - 1 TMS

This is The Putative Beta Barrel Porin-5 (BBP5) Superfamily (TC 1.B.68).